Caption: Signalling interactions between ABA and mitochondrial ROS. (A) Under salt stress conditions, proline (Pro) and mitochondrial ROS are involved in regulatory loops involving ABA pathway phospholipase Dα1 (PLDα1) (; ). Depending on stress conditions, proline dehydrogenase (ProDH) can be downregulated () or upregulated (; ) by proline. Phospholipase Dα1 appears to be regulated by stress-related factors that remain to be identified (). (B) The ABA-insensitive-4 (ABI4) transcription factor integrates mitochondrial retrograde signals, in particular ETC-derived ROS (; ), with chloroplast retrograde signals and ABA signalling (; ; ). (C) According to in vitro studies, ABA may act on ATP/ADP and ROS dynamics through inhibition of mitochondrial adenine nucleotide translocator (ANT) (; ). Decrease in ADP availability in mitochondria is associated with the activation of ROS production (; ; ; ; ). P5CS, pyrroline-5-carboxylate synthetase; P5CDH, pyrroline-5-carboxylate dehydrogenase.
Paper: Stress signalling dynamics of the mitochondrial electron transport chain and oxidative phosphorylation system in higher plants. Corentin Dourmap, et al. Ann Bot. 2020 Apr;125(5):721-736. PMC7182585, Fig. 4
Pathway figure: Signalling interactions between ABA and mitochondrial ROS
